AG-012986
organism not stated, Comparative Toxicogenomics Database, MeSH C512484

AG-012986 affects the activity of protein:
- CDK1, CDK2, CDK4 (PMID 17211896)
